# Staphylococcus phage HNH endonuclease
KEGG ortholog K27447
